superpathway of guanosine nucleotides degradation (plants)

Organisms with evidence: Camellia sinensis, Catharanthus roseus, Glycine max, Lupinus luteus, Solanum tuberosum, Arabidopsis thaliana
Source: PlantCyc 17.0

Reactions in order:
[guanosine nucleotides degradation II]
1. GMP + H2O => guanosine + phosphate (EC 3.1.3.5; RXN-7609)
   enzyme: 5'-nucleotidase [Solanum tuberosum], gene not recorded; activated by Cu2+, Mg2+; inhibited by adenosine (noncompetitive), Pb2+, phosphate, 3',5'-cyclic GMP (competitive), cyclic-AMP (competitive), Cd2+; evidence: PMID 235999. Note: The potato 5'-nucleotidase has a wide range of substrate specificity. Among those tested, 5'-GMP, 5'-AMP, 3'-AMP, and 5'-IMP are all comparatively good substrates, whereas, ADP, ATP, 2'-AMP and 3'-GMP are poor substrates. In general, purine nucleotides are better substrates than pyrimidine nucleotides. The enzyme is activated by a wide variety of divalent cations. With 5'-GMP as substrate, the effectiveness of activation was Mg2+ > Cu2+, Co2+ > Zn2+ > Fe2+ > Mn2+ > Ni2+. The reaction products, nucleosides and phosphate, are inhibitory. The enzyme is competitively inhibited by cyclic nucleotides. The Ki for cAMP is 3.4 uM, and 0.8 uM for cGMP.
2. guanosine + H2O => D-ribofuranose + guanine (EC 3.2.2.1; RXN0-366)
   enzyme: guanosine nucleosidase [Lupinus luteus], gene not recorded. Note: A partially purified purine nucleosidase from yellow lupin had hydrolytic activity towards inosine, adenosine, guanosine and xanthosine. The highest enzymatic specificity was towards inosine.
3. H+ + H2O + guanine => xanthine + ammonium (EC 3.5.4.3; GUANINE-DEAMINASE-RXN)
   enzyme: guanine deaminase [Camellia sinensis], gene not recorded; inhibited by Zn2+. Note: Guanosine deaminase and guanine deaminase were partially purified from tea leaves. The activity of guanosine deaminase is about 28 times higher than that of guanine deaminase, and that the Km of guanosine deaminase for guanosine is lower than that of guanine deaminase for guanine. These indicate that the conversion of guanosine to xanthosine proceeds faster than the conversion of guanine to xanthine.
4. xanthine + NAD+ + H2O <=> urate + NADH + H+ (EC 1.17.1.4; RXN0-901)
   enzyme: xanthine dehydrogenase [Glycine max], gene not recorded; evidence: PMID 6960807
   enzyme: xanthine dehydrogenase [Arabidopsis thaliana], encoded by AT4G34890; inhibited by allopurinol, potassium cyanide, p-hydroxymercuribenzoate. Note: Arabidopsis has two xanthine dehydrogenase genes, AtXDH1 and AtXDH2 that are tandemly duplicated and highly homologous. Both genes are ubiquitously expressed, with AtXDH1 showing altered transcript level in response to aging, senescence, salt and cold stress, and ABA treatment. Both proteins contain a N-terminal domain for binding of two iron-sulfur clusters of the [2Fe-2S] type, followed by a FAD/NAD binding domain, and a C-terminal Moco binding domain. Heterologous expression and characterization of AtXDH1 indicated it is a strict dehydrogenase, not an oxidase. NAD+ but not molecular oxygen acted as the electron acceptor. The enzyme efficiently catalyzes the oxidation of both hypoxanthine and xanthine.
   enzyme: xanthine dehydrogenase [Arabidopsis thaliana], encoded by AT4G34890. Note: Arabidopsis has two xanthine dehydrogenase genes, AtXDH1 (At4G34890) and AtXDH2 (At4G34900) that are tandemly duplicated and highly homologous. Both genes are ubiquitously expressed, with AtXDH1 showing altered transcript level in response to aging, senescence, salt and cold stress, and ABA treatment. Both proteins contain a N-terminal domain for binding of two iron-sulfur clusters of the [2Fe-2S] type, followed by a FAD/NAD binding domain, and a C-terminal Moco binding domain. Heterologous expression and characterization of AtXDH1 indicated it is a strict dehydrogenase, not an oxidase. NAD+ but not molecular oxygen acted as the electron acceptor. The enzyme efficiently catalyzes the oxidation of both hypoxanthine and xanthine.
[guanosine nucleotides degradation I]
5. H+ + H2O + guanosine => ammonium + xanthosine (EC 3.5.4.15; GUANOSINE-DEAMINASE-RXN)
   enzyme: guanosine deaminase [Camellia sinensis], gene not recorded; inhibited by Pb2+, p-chloromercuribenzoate, Zn2+, Cd2+, Cu2+. Note: Guanosine deaminase and guanine deaminase were partially purified from tea leaves. The activity of guanosine deaminase is about 28 times higher than that of guanine deaminase, and that the Km of guanosine deaminase for guanosine is lower than that of guanine deaminase for guanine. These indicate that the conversion of guanosine to xanthosine proceeds faster than the conversion of guanine to xanthine.
   follows step 1
6. xanthosine + H2O => D-ribofuranose + xanthine (EC 3.2.2.1; RXN0-363)
   enzyme: xanthosine nucleosidase [Arabidopsis thaliana], encoded by URH1 (AT2G36310); evidence: PMID 21235647, 19293370. Note: Uridine ribohydrolase, a critical enzyme for uridine degradation, has only been recently cloned from Arabidopsis An in vitro assay with the recombinant protein revealed that uridine is the preferred substrate CITS: [19293370]|.. xanthosine was also somewhat favored with a maximal catalytic activity only about 6-fold lower than for uridine. Inosine was hydrolyzed at a much lower rate, and adenosine was even less effective as a substrate. NSH1/URH1 can also act on methyluridine. Cytidine was not metabolized as a substrate. Arabidopsis NSH1 over-expression mutants have an increased capability to degrade imported uridine. miRNA- repressed mutants had decreased ability to degrade uridine.
   enzyme: xanthosine nucleosidase [Lupinus luteus], gene not recorded. Note: A partially purified purine nucleosidase from yellow lupin had hydrolytic activity towards inosine, adenosine, guanosine and xanthosine. The highest enzymatic specificity was towards inosine.

Genes (2): AT4G34890, URH1

Identifier: PWY-6595
Pathway class: Guanosine Nucleotide Degradation
Part of: purine nucleotides degradation I (plants)
Sub-pathways: guanosine nucleotides degradation II; guanosine nucleotides degradation I
Linked pathways: urate -> urate conversion to allantoin I
Expected taxonomic range: Embryophyta
References: PMID 14726515, 14725335

Summary:
In most plants, purine nucleotides are completely degraded to CO2 and ammonia via the ureides (S)-(+)-allantoin and allantoate. This degradation proceeds via the intermediates xanthine and urate. The initial step of GMP degradation is the conversion of GMP to guanosine, which can be degraded to xanthine in two ways (via guanine or xanthosine) depending on the order in which a deaminase and a nucleosidase act. Studies in tea leaves and cultured Catharanthus roseus cells showed that guanosine deaminase activity was much higher than that of guanine deaminase. It indicates the degradation pathway of GMP via xanthosine is likely to be the major route in this plant. However, the guanosine deaminase enzymatic activity has not been reported from other sources. Regardless of the exact steps leading to its formation, xanthine is converted to urate by xanthine dehydrogenase [PMID 14726515], and the latter is converted to (S)-(+)-allantoin as described in urate conversion to allantoin I. The plant pathway is very similar to that found in mammals. However, mammals do not have the enzyme guanosine deaminase (EC 3.5.4.15) [PMID 14725335] (see purine nucleotides degradation II (aerobic)).
